1-O-beta-D-glucopyranosyl-D-mannitol (cpd24607) in ModelSEED biochemistry

formula C12H24O11, charge 0, mass 344.0; SMILES OC[C@@H](O)[C@@H](O)[C@H](O)[C@H](O)CO[C@H]1O[C@H](CO)[C@@H](O)[C@H](O)[C@H]1O; InChIKey SERLAGPUMNYUCK-DCUALPFSSA-N

Synonyms: GPM; isomalt

MetaCyc CPD-6021

Formed in:
- H2O [inside] + ATP [inside] + 1-O-beta-D-glucopyranosyl-D-mannitol [outside] => ADP [inside] + Phosphate [inside] + H+ [inside] + 1-O-beta-D-glucopyranosyl-D-mannitol [inside] (rxn18559, EC 3.6.3.18)
- 1-O-beta-D-glucopyranosyl-D-mannitol [outside] <=> 1-O-beta-D-glucopyranosyl-D-mannitol [inside] (rxn29422)
- H+ [outside] + 1-O-beta-D-glucopyranosyl-D-mannitol [outside] <=> H+ [inside] + 1-O-beta-D-glucopyranosyl-D-mannitol [inside] (rxn29591)